# C1b-C4a:*-*:C2b+O2b-C2b+O4a; C2b-C2b:*-*:C1b+C2c-C4a+C2c; C2c-C2c:*-*:C1a+C1b+C2b-C1a+C1b+C2b; O2b-O4a:P1b-*:C1b-C4a
KEGG reaction class RC02166 (atom-type changes at the reaction centre, the different atoms and the matched atoms)

## Substrate-product pairs
- Geranyl diphosphate / cis-Citral

## Reactions
- Geranyl diphosphate <=> cis-Citral (R08394)
